Relations of Homo sapiens RFPL4AL1 in Comparative Toxicogenomics Database, through Pathway Commons

RFPL4AL1 is affected by N(alpha)-methyl-L-tryptophan [PMID 31054353]; methylisothiazolinone [PMID 31629900].